Fluoropyrimidine-based drug metabolic pathway
The prevalence and clinical relevance of 2R/2R TYMS genotype in patients with gastrointestinal malignancies treated with fluoropyrimidine-based chemotherapy regimens. Moh’d Khushman, et al. Pharmacogenomics J. 2021;21(3):308-317. PMC8159739, F1

The capecitabine and tegafur are the oral pre-pro and pro-drug, respectively, which in turn converted into 5-FU, while 5-FU is directly administered as IV. In normal condition of DPD and TS activity, maximum drug is eliminated from body while minimal amount is functionally active and inhibits the DNA and RNA synthesis leading to cell death during cancer treatment. Patients possessing the DPD deficiency show grade 3–4 toxicity as maximum drug is accumulated in the body that inhibit the TYMS. The TYMS 2R/2R genotype has low TS level and correlated with severe fluoropyrimidines-related adverse events. DPD dihydropyrimidine dehydrogenase, UP uridine phosphorylase, UK uridine kinase, TK thymidine kinase, TP thymidine phosphorylase, TS thymidylate synthetase, OPRT orotate phosphoribosyltransferase, RNR ribonucleotide reductase, NME1-NME2 nucleoside diphosphate kinase.
